Organism: Listeria monocytogenes serotype 4b (strain F2365)

Member: Cobalamin biosynthesis protein CobD, gene cobD (LMOf2365_1201), UniProt Q720N7
  Location: Cell membrane; Multi-pass membrane protein
  Function: Converts cobyric acid to cobinamide by the addition of aminopropanol on the F carboxylic group.
  Evidence for the pathway: by sequence model
Member: Cobyric acid synthase, gene cobQ (LMOf2365_1217), UniProt Q720M1
  Function: Catalyzes amidations at positions B, D, E, and G on adenosylcobyrinic A,C-diamide. NH(2) groups are provided by glutamine, and one molecule of ATP is hydrogenolyzed for each amidation.
  Evidence for the pathway: by sequence model

Sub-pathway: cob(II)yrinate a,c-diamide from sirohydrochlorin (anaerobic route)
Step 6 of 10: Cobalt-precorrin-5B C(1)-methyltransferase, gene cbiD (LMOf2365_1203), UniProt Q720N5, EC 2.1.1.195
  Co-precorrin-5B + S-adenosyl-L-methionine = Co-precorrin-6A + S-adenosyl-L-homocysteine [RHEA:26285]
  Function: Catalyzes the methylation of C-1 in cobalt-precorrin-5B to form cobalt-precorrin-6A.
  Evidence for the pathway: by sequence model
Step 10 of 10: Cobyrinate a,c-diamide synthase, gene cbiA (LMOf2365_1200), UniProt Q720N8, EC 6.3.5.11
  cob(II)yrinate + 2 L-glutamine + 2 ATP + 2 H2O = cob(II)yrinate a,c diamide + 2 L-glutamate + 2 ADP + 2 phosphate + 2 H(+) [RHEA:26289]
  Cofactors: Mg(2+)
  Function: Catalyzes the ATP-dependent amidation of the two carboxylate groups at positions a and c of cobyrinate, using either L-glutamine or ammonia as the nitrogen source.
  Evidence for the pathway: by sequence model

Sub-pathway: adenosylcobalamin from cob(II)yrinate a,c-diamide
Step 7 of 7: Adenosylcobinamide-GDP ribazoletransferase, gene cobS (LMOf2365_1155), UniProt Q720T3, EC 2.7.8.26
  alpha-ribazole + adenosylcob(III)inamide-GDP = adenosylcob(III)alamin + GMP + H(+) [RHEA:16049]
  alpha-ribazole 5'-phosphate + adenosylcob(III)inamide-GDP = adenosylcob(III)alamin 5'-phosphate + GMP + H(+) [RHEA:23560]
  Cofactors: Mg(2+)
  Location: Cell membrane; Multi-pass membrane protein
  Evidence for the pathway: by sequence model

Pathway: adenosylcobalamin biosynthesis (cofactor biosynthesis) in Listeria monocytogenes serotype 4b (strain F2365).
